mir26b (ZFIN:ZDB-MIRNAG-081210-6)
GO-CAM causal activity model. Organism: Danio rerio.

Annotated activities:
- dre-mir-26b acts causally upstream of or within miRNA-mediated post-transcriptional gene silencing [PMID 22215807]
- dre-mir-26b acts causally upstream of or within neuron differentiation [PMID 22215807]